IRF2BPL: innate immunity interactions
Curated in InnateDB. Organism: Homo sapiens.

- Complex of 12 interactors (physical association). anti tag coimmunoprecipitation, epithelial cell, embryonic kidney cell line, PMID 21903422